# Fur regulon

Organism: Aeromonas salmonicida subsp. salmonicida A449
Source: RegPrecise 3
Regulator type: Transcription factor
Regulation mode: repressor (activator)
Size: 55 genes in 24 operons
Method: comparative genomics reconstruction; positions are relative to the first gene's start codon

Regulated operons:
Operon tonB1-exbB1-exbD1
  Site: GATTGATAATAGTTATTGTTT at -33 (score 4.9)
  tonB1 (ASA_1867): Ferric siderophore transport system, periplasmic binding protein TonB
  exbB1 (ASA_1866): Biopolymer transport protein ExbB
  exbD1 (ASA_1865): Biopolymer transport protein ExbD
Operon hugW
  Site: AATTGATAGTGGTTATCATTT at -51 (score 5.5)
  hugW (ASA_1862): Radical SAM family protein HutW, similar to coproporphyrinogen III oxidase, oxygen-independent, associated with heme uptake
Operon feoA-feoB-feoC
  Site: AAAAGCGAATTATTATTGTTT at -38 (score 4.6)
  feoA (ASA_1629): Ferrous iron transport protein A
  feoB (ASA_1630): Ferrous iron transport protein B
  feoC (ASA_1631): Ferrous iron transport protein C
Operon AHA_1970-fstC-AHA_1968-AHA_1967-fecE
  Site: AAATAAAAATGATTACCATTT at -80 (score 5.7)
  AHA_1970 (ASA_1851): hypothetical protein
  fstC (ASA_1850): Colicin I receptor precursor
  AHA_1968 (ASA_1849): ABC-type Fe3+-siderophore transport system, permease component
  AHA_1967 (ASA_1848): ABC-type Fe3+-siderophore transport system, permease component
  fecE (ASA_1847): Iron(III) dicitrate transport ATP-binding protein FecE (TC 3.A.1.14.1)
Operon fstB
  Sites: AGATACAAATGATATTCATTT at -100 (score 4.9); AAATGATATTCATTTTTATTT at -94 (score 5.8)
  fstB (ASA_4368): Ferrichrome-iron receptor
Operon ASA_1845
  Site: AAATGACAATTTTTATCATTT at -93 (score 5.7)
  ASA_1845: Iron(III) dicitrate transport system, periplasmic iron-binding protein FecB (TC 3.A.1.14.1)
Operon entD
  Site: AAATGATAAAAATTGTCATTT at -86 (score 5.7)
  entD (ASA_1846): 4'-phosphopantetheinyl transferase entD (EC 2.7.8.-)
Operon ASA_3883
  Site: TAATGAAAATCAATATCATTA at -110 (score 5.8)
  ASA_3883: Ferrichrome-iron receptor
Operon hutR
  Sites: AAATGATAATGATTATCAATC at -115 (score 5.9); AAATAACAATCATTCTCAAAA at -47 (score 5.1)
  hutR (ASA_2695): TonB-dependent heme receptor HutR
Operon hutB-hutC-hutD
  Site: AATTGATAATCGCTTTCATTC at -92 (score 5)
  hutB (ASA_3334): Hemin ABC transport system, periplasmic component
  hutC (ASA_3335): Hemin ABC transporter, permease protein
  hutD (ASA_3336): Hemin ABC transporter, ATP-binding protein
Operon ASA_3006
  Site: AATTGATAATAGTTTTCATTT at -60 (score 6.1)
  ASA_3006: iron-chelator utilization protein
Operon entC-entE-entB-entF-entA
  Site: AATTGATAATCATTATCATTT at -119 (score 6.3)
  entC (ASA_1838): Isochorismate synthase (EC 5.4.4.2)
  entE (ASA_1839): 2,3-dihydroxybenzoate-AMP ligase (EC 2.7.7.58)
  entB (ASA_1840): Isochorismatase (EC 3.3.2.1) of siderophore biosynthesis
  entF (ASA_1841): Enterobactin synthetase component F (EC 2.7.7.-)
  entA (ASA_1842): 2,3-dihydro-2,3-dihydroxybenzoate dehydrogenase (EC 1.3.1.28)
Operon mntH
  Site: AATTGATAACAATTATCATTT at -61 (score 6.1)
  mntH (ASA_0706): Manganese transport protein MntH
Operon hutX-hutZ
  Site: GAATGAAAGCGATTATCAATT at -97 (score 5)
  hutX (ASA_3333): Putative heme iron utilization protein
  hutZ (ASA_3332): Pyridoxamine 5'-phosphate oxidase-related putative heme iron utilization protein # hutZ
Operon COG3205
  Site: AGATGAGAATAGTTTTCATTT at -70 (score 6.1)
  COG3205 (ASA_3536): Predicted membrane protein
Operon ASA_2551
  Site: AATTGATAACTCTTTTCATTA at -80 (score 5.5)
  ASA_2551: hypothetical protein
Operon ASA_1836
  Site: TAATGCACACCATTCTCATTT at -71 (score 5.1)
  ASA_1836: hypothetical protein
Operon PE36_02307-AHA_4251-exbB2-exbD2-tonB2-PE36_02282
  Site: CAATGAGAATAGTTATCATTG at -35 (score 5.4)
  PE36_02307 (ASA_4323): TonB system biopolymer transport component; Chromosome segregation ATPase
  AHA_4251 (ASA_4322): TonB system biopolymer transport component
  exbB2 (ASA_4321): Ferric siderophore transport system, biopolymer transport protein ExbB
  exbD2 (ASA_4320): Ferric siderophore transport system, biopolymer transport protein ExbD
  tonB2 (ASA_4319): Ferric siderophore transport system, periplasmic binding protein TonB
  PE36_02282 (ASA_4318): TPR domain protein, putative component of TonB system
Operon Ping_1736-ASA_3330-ASA_3331
  Sites: TATTGAGAACTGTTATCAAAC at -177 (score 4.8); TAAAGGGAATCATTCTCATTT at -118 (score 5.2)
  Ping_1736 (ASA_3329): Uncharacterized iron-regulated protein
  ASA_3330: Isochorismatase (EC 3.3.2.1)
  ASA_3331: hypothetical protein
Operon hemC-hemD-hemX-hemY
  Site: TAATGAAAATCATTTTCAGCA at -105 (score 5.4)
  hemC (ASA_3875): Porphobilinogen deaminase (EC 2.5.1.61)
  hemD (ASA_3876): Uroporphyrinogen-III synthase (EC 4.2.1.75)
  hemX (ASA_3877): uroporphyrin-III C-methyltransferase HemX
  hemY (ASA_3878): HemY protein
Operon ASA_2341-ASA_2340
  Site: AAATGAGATTTGTTACCATTA at -47 (score 5.4)
  ASA_2341: Ferrichrome-iron receptor
  ASA_2340: Hypothetical protein in aerobactin uptake cluster
Operon fhuA-fhuB-fhuC-fhuD-fhuE
  Site: AGATGCAAATGATTAGCAATT at -155 (score 5.3)
  fhuA (ASA_4363): Ferric hydroxamate outer membrane receptor FhuA
  fhuB (ASA_4364): ABC transporter ATP-binding protein YojI
  fhuC (ASA_4365): Ferric hydroxamate ABC transporter (TC 3.A.1.14.3), ATP-binding protein FhuC
  fhuD (ASA_4366): Ferric hydroxamate ABC transporter (TC 3.A.1.14.3), periplasmic substrate binding protein FhuD
  fhuE (ASA_4367): Ferric hydroxamate ABC transporter (TC 3.A.1.14.3), permease component FhuB
Operon ASA_3720-sodA
  Site: AAATAATAATTATTATCATTT at -35 (score 6.2)
  ASA_3720: FOG: TPR repeat
  sodA (ASA_3721): Manganese superoxide dismutase (EC 1.15.1.1)
Operon hutR
  Sites: AAATGAGAATGATTCCCTTTA at -90 (score 5.2); GTTTGATAACAGTTCTCAATA at -31 (score 4.8)
  hutR (ASA_3328): TonB-dependent heme receptor HutR

Biological process: Iron homeostasis
Effector: Iron ion, (Fe2+)
Regulator family: FUR
Regulator locus tag: ASA_2824
Regulog: Fur - Psychromonadaceae/Aeromonadales
